RHEA:68028: xanthine oxidase

Enzyme classification: EC 1.17.3.2, xanthine oxidase
Equation: 6,8-dihydroxypurine + O2 + H2O = urate + H2O2
Left side:
- 6,8-dihydroxypurine: CHEBI:165832; formula C5H4N4O2, charge 0; SMILES O=c1[nH]c2nc[nH]c(=O)c2[nH]1
- O2 [dioxygen]: CHEBI:15379; formula O2, charge 0; SMILES O=O
- H2O [water]: CHEBI:15377; formula H2O, charge 0; SMILES O
Right side:
- urate [7,9-dihydro-1H-purine-2,6,8(3H)-trione]: CHEBI:17775; formula C5H4N4O3, charge 0; SMILES O=c1[nH]c(=O)c2[nH]c(=O)[nH]c2[nH]1
- H2O2 [hydrogen peroxide]: CHEBI:16240; formula H2O2, charge 0; SMILES OO
Reaction SMILES (left to right): O=C1NC2=C(N1)C(=O)NC=N2.O=O.[H]O[H]>>O=C1NC(=O)C2=C(N1)NC(=O)N2.[H]OO[H]
Status: approved, chemically balanced.

Literature: PMID:20615869
